A biochemical reaction

Equation
Indan-1-ol + NADP+ <=> Indanone + NADPH + H+

Compounds
* NADPH (C00005, C21H30N7O17P3)
* NADP+ (C00006, C21H29N7O17P3)
* H+ (C00080, H)
* Indanone (C01504, C9H8O)
* Indan-1-ol (C01710, C9H10O)

Substrate-product pairs
* NADPH / NADP+ (RC00001)
* Indanone / Indan-1-ol (RC00234)

Name of this reaction: indan-1-ol:NADP+ 1-oxidoreductase
KEGG reaction R03583

Enzymes
* indanol dehydrogenase (EC 1.1.1.112)

Comment
* NAD+ (see R03582)

Cross-references
* RHEA: 16324
